Transfer of polyubiquinated proteins to the 26S proteasome

Organism: Plasmodium falciparum 3D7
Source: Malaria Parasite Metabolic Pathways (MPMP)

Category: Biochemistry > Post-translational - Ubiquitin-dependent processes

Roles in the map and the genes that fill them:
- Ariadne: PF3D7_0303800 (IBR domain protein, putative)
- CDC48 (EC 3.6.4.6): PF3D7_0711000 (AAA family ATPase, CDC48 subfamily)
- CUL3: PF3D7_0811000 (cullin-1, putative)
- Ddi1 (EC 3.4.23.-): PF3D7_1409300 (DNA damage-inducible protein 1)
- Dsk2: PF3D7_1113400 (ubiquitin domain-containing protein DSK2, putative)
- E2 (EC 2.3.2.23): PF3D7_0319300 (ubiquitin-conjugating enzyme E2, putative); PF3D7_0527100 (ubiquitin-conjugating enzyme E2 13); PF3D7_0606200 (ubiquitin-conjugating enzyme E2 PEX4, putative); PF3D7_0812600 (ubiquitin-conjugating enzyme E2, putative); PF3D7_0915100 (SUMO-conjugating enzyme UBC9); PF3D7_1033900 (ubiquitin-conjugating enzyme e2, putative); PF3D7_1203900 (ubiquitin-conjugating enzyme E2); PF3D7_1243700 (ubiquitin-conjugating enzyme E2, putative); PF3D7_1345500 (ubiquitin-conjugating enzyme E2); PF3D7_1356300 (ubiquitin-conjugating enzyme E2, putative); PF3D7_1412900 (ubiquitin-conjugating enzyme E2, putative)
- E3 (EC 2.3.2.23): PF3D7_0305700 (ubiquitin-conjugating enzyme mms2, putative)
- E3 (EC 2.3.2.31): PF3D7_0312100 (E3 ubiquitin-protein ligase, putative); PF3D7_0316900 (E3 ubiquitin-protein ligase, putative); PF3D7_0319100 (E3 ubiquitin-protein ligase RBX1, putative); PF3D7_0627300 (E3 ubiquitin-protein ligase RNF5, putative); PF3D7_0628100 (hect domain-containing protein 1, putative); PF3D7_0707700 (E3 ubiquitin-protein ligase, putative); PF3D7_0826100 (HECT-like E3 ubiquitin ligase, putative); PF3D7_1012000 (ring zinc finger protein, putative); PF3D7_1119400 (ubiquitin-protein ligase, putative)
- LZTR1: PF3D7_1466100 (protein phosphatase containing kelch-like domains)
- Npl4: PF3D7_0507700 (nuclear protein localization protein 4, putative)
- p47: PF3D7_0808300 (ubiquitin regulatory protein, putative)
- RAD23: PF3D7_1011700 (DNA repair protein RAD23, putative)
- Shp1: PF3D7_1346800 (6-cysteine protein p47)
- Ub: PF3D7_0815700 (apicoplast ubiquitin-like protein aubl); PF3D7_0922100 (ubiquitin-like protein, putative); PF3D7_1132000 (ubiquitin-like protein, putative); PF3D7_1314800 (ubiquitin-like protein, putative); PF3D7_1365900 (ubiquitin-60S ribosomal protein L40)
- Ufd1: PF3D7_0524800 (ubiquitin fusion degradation protein 1, putative)
